Curated chemical-gene interactions, Comparative Toxicogenomics Database
Organism: Homo sapiens

The compound results in increased expression of protein:
- CEBPB, CEBPD (PMID 11779194)
- APOB (PMID 15618547)
- CDKN1B (PMID 12149143)
- IL6 (PMID 11893605)
- NFE2L2 (PMID 12446695)
- PDIA2 (PMID 15353226)
- RBPJ (PMID 22302987)
- VCP (PMID 15362974)

The compound results in increased expression of mRNA:
- DDIT3, PPP1R15A (PMID 19135031)
- CXCL8 (PMID 12208513)
- GSTA2 (PMID 12446695)
- IL6 (PMID 11893605)
- PDIA2 (PMID 15353226)

The compound results in increased activity of protein:
- HSF1, HSF2 (PMID 11893605)

The compound results in increased secretion of protein:
- APOB (PMID 15618547)

The compound results in increased ubiquitination of protein:
- LRRK2 (PMID 24942733)

The compound results in decreased activity of protein:
- NR1I3 (PMID 24224465)

The compound results in decreased metabolism of protein:
- OTC (PMID 11161710)

The compound results in decreased expression of protein:
- SKP2 (PMID 23029392)

The compound affects the localization of protein:
- TOMM20 (PMID 11161710)

The compound results in decreased degradation of protein:
- VDR (PMID 24792400)

Interactions in context:
- the compound inhibits the reaction [Tetrachlorodibenzodioxin results in increased degradation of AHR protein] (PMID 17445780)
- the compound affects the reaction [sodium arsenite affects the expression of AKT1 protein] (PMID 33256086)
- acetylleucyl-leucyl-norleucinal inhibits the reaction [the compound results in decreased expression of and results in decreased secretion of APOB protein] (PMID 19383982)
- HSPA5 promotes the reaction [the compound results in increased expression of APOB protein] (PMID 15618547)
- HSPA5 promotes the reaction [the compound results in increased secretion of APOB protein] (PMID 15618547)
- the compound inhibits the reaction [HSPA5 results in increased degradation of APOB protein] (PMID 15618547)
- the compound results in increased expression of and results in increased secretion of APOB protein (PMID 19383982)
- the compound inhibits the reaction [Resveratrol results in decreased secretion of APP protein] (PMID 16162502)
- the compound inhibits the reaction [sodium bichromate results in decreased expression of BCL2 protein] (PMID 18544562)
- the compound inhibits the reaction [Curcumin results in increased degradation of CCND1 protein] (PMID 18156803)
- the compound inhibits the reaction [Curcumin results in increased degradation of CCNE1 protein] (PMID 18156803)
- the compound inhibits the reaction [Estradiol results in increased degradation of CDKN1B protein] (PMID 17283133, 23029392)
- the compound inhibits the reaction [TNF protein results in increased expression of COMT protein] (PMID 17138778)
- the compound inhibits the reaction [Indomethacin results in decreased expression of CTNNB1 protein] (PMID 11756231)
- the compound inhibits the reaction [Resveratrol results in increased degradation of CTNNB1 protein] (PMID 26040106)
- Acetylcysteine inhibits the reaction [the compound results in increased expression of CXCL8 mRNA] (PMID 12208513)
- Antimycin A inhibits the reaction [the compound results in increased expression of CXCL8 mRNA] (PMID 12208513)
- diphenyleneiodonium inhibits the reaction [the compound results in increased expression of CXCL8 mRNA] (PMID 12208513)
- Glutathione inhibits the reaction [the compound results in increased expression of CXCL8 mRNA] (PMID 12208513)
- Rotenone inhibits the reaction [the compound results in increased expression of CXCL8 mRNA] (PMID 12208513)
- the compound promotes the reaction [Calcitriol results in increased expression of CYP24A1 mRNA] (PMID 24792400)
- the compound inhibits the reaction [6-(4-chlorophenyl)imidazo(2,1-b)(1,3)thiazole-5-carbaldehyde O-(3,4-dichlorobenzyl)oxime results in increased expression of CYP2B6 mRNA] (PMID 24224465)
- the compound inhibits the reaction [Phenobarbital results in increased expression of CYP2B6 mRNA] (PMID 24224465)
- the compound inhibits the reaction [6-(4-chlorophenyl)imidazo(2,1-b)(1,3)thiazole-5-carbaldehyde O-(3,4-dichlorobenzyl)oxime results in increased expression of CYP3A4 mRNA] (PMID 24224465)
- the compound inhibits the reaction [Phenobarbital results in increased expression of CYP3A4 mRNA] (PMID 24224465)
- the compound inhibits the reaction [Cycloheximide results in decreased activity of DIO2 protein] (PMID 11425850)
- the compound inhibits the reaction [Thyroxine results in decreased activity of DIO2 protein] (PMID 11425850)
- the compound results in increased expression of and results in increased activity of DIO2 protein (PMID 11425850)
- the compound inhibits the reaction [Cadmium Chloride results in decreased expression of EIF4E protein] (PMID 15878868)
- the compound inhibits the reaction [Dronabinol results in decreased expression of ERBB2 protein] (PMID 30733293)
- the compound inhibits the reaction [Estradiol affects the localization of FZR1 protein] (PMID 23029392)
- the compound inhibits the reaction [diphenylarsinic acid results in increased degradation of GLS protein alternative form] (PMID 22493432)
- the compound inhibits the reaction [geldanamycin results in increased degradation of HIF1A protein] (PMID 11980636)
- the compound inhibits the reaction [deoxynivalenol inhibits the reaction [[IFNG protein co-treated with TNF protein co-treated with IL1B protein] results in increased expression of NOS2 protein]] (PMID 25766886)
- the compound promotes the reaction [[IFNG protein co-treated with TNF protein co-treated with IL1B protein] results in increased expression of NOS2 protein] (PMID 25766886)
- Quercetin inhibits the reaction [the compound results in increased expression of IL6 mRNA] (PMID 11893605)
- Quercetin inhibits the reaction [the compound results in increased expression of IL6 protein] (PMID 11893605)
- the compound promotes the reaction [Tretinoin results in increased expression of ITGAM protein] (PMID 20945414)
- the compound promotes the reaction [Deoxycholic Acid results in increased phosphorylation of NFKBIA protein] (PMID 17644113)
- the compound inhibits the reaction [deoxynivalenol results in increased degradation of NOS2 protein] (PMID 25766886)
- the compound inhibits the reaction [Phenobarbital affects the localization of NR1I3 protein] (PMID 24224465)
- the compound inhibits the reaction [Oxygen results in decreased metabolism of OTC protein] (PMID 11161710)
- PARK7 protein results in decreased susceptibility to the compound (PMID 18331584)
- the compound inhibits the reaction [Deoxycholic Acid results in increased expression of PRKCB protein] (PMID 17644113)
- the compound promotes the reaction [VCP protein binds to UBXN1 protein binds to PSMD4 protein] (PMID 15362974)
- the compound inhibits the reaction [Deoxycholic Acid results in increased localization of RELA protein] (PMID 17644113)
- the compound inhibits the reaction [tin protoporphyrin IX inhibits the reaction [TGFB1 protein results in increased expression of SERPINE1 protein]] (PMID 18344023)
- the compound inhibits the reaction [Estradiol results in increased expression of SKP2 protein] (PMID 23029392)
- the compound inhibits the reaction [Resveratrol results in decreased expression of SLC10A2 protein] (PMID 24498857)
- the compound inhibits the reaction [Cisplatin results in increased degradation of SLC31A1 protein] (PMID 17108132)
- the compound promotes the reaction [SNCA protein mutant form binds to SNCA protein mutant form] (PMID 16584840)
- the compound inhibits the reaction [Glucose deficiency results in increased degradation of SOD1 protein] (PMID 17309078)
- the compound inhibits the reaction [[Cisplatin results in increased phosphorylation of TP63 protein alternative form] which results in increased degradation of STK11 protein] (PMID 21191146)
- the compound inhibits the reaction [[Cisplatin results in increased phosphorylation of TP63 protein alternative form] which results in increased degradation of TP63 protein alternative form] (PMID 21191146)
- XBP1 protein results in decreased susceptibility to the compound (PMID 19135031)

Effects on cell and tissue processes:
- the compound results in increased cell death, in HCT116 Cells (PMID 17912641)
- the compound results in decreased positive regulation of proteasomal protein catabolic process, in HeLa Cells (PMID 26040106)
- the compound inhibits the reaction [sodium arsenite results in increased positive regulation of protein localization to centrosome], in HEK293 Cells (PMID 24942733)
- the compound inhibits the reaction [[sodium arsenite results in increased positive regulation of protein localization to centrosome] which affects the localization of LRRK2 protein], in HEK293 Cells (PMID 24942733)

Compound: lactacystin (MeSH C067713)
